Raf/MEK/extracellular signal-regulated kinase 1/2 pathway can mediate growth inhibitory and differentiation signaling via androgen receptor downregulation in prostate cancer cells
The Raf/MEK/extracellular signal-regulated kinase 1/2 pathway can mediate growth inhibitory and differentiation signaling via androgen receptor downregulation in prostate cancer cells. Seung-Keun Hong, et al. Exp Cell Res. ;317(18):2671-2682. PMC3189339, F7

Constitutively high MEK/ERK activity can mediate AR downregulation, growth inhibitory signaling and differentiation. In this signaling, AR downregulation is required to control NSE, NEP, p16INK4A and p21WAF expression (i). However, Rb phosphorylation and expression of E2F1 can be downregulated independently of AR downregulation (ii). Decreased AR transcriptional activity leads to PSA downregulation (i) but PSA is also downregulated via a non-transcriptional mechanism independently of AR downregulation (ii). Raf/EMK/ERK-mediated AR downregulation is also detected in a subset of PCa cells regardless of hormone sensitivity.
